NR1H4: pathway-derived functional interactions
Reactome functional interaction network. Organism: Homo sapiens.

- NR1H4 acts on [activation] SLC10A2.
- NR1H4 inhibits (-) [inhibition] CYP7A1, CYP7B1.
- NR1H4 inhibits (-) and is acted on by [activation, inhibition, same complex, shared input] MED1.
- NR1H4 inhibits (-) and is acted on by [activation, inhibition] CARM1, CHD9, CREBBP, HELZ2, NCOA6, PPARA, SMARCD3, TBL1X, TBL1XR1, TGS1.
- NR1H4 is acted on by [activation, same complex, shared input] NCOA1, NCOA2, RXRA.
- NR1H4 is functionally linked, without direction, to [same complex, shared input] NCOR1, NCOR2.
- NR1H4 is functionally linked, without direction, to [same complex] RXRB, RXRG.
- NR1H4 is functionally linked, without direction, to [shared input] SUMO1, UBE2I.